angptl2b (ZFIN:ZDB-GENE-050624-1)
GO-CAM causal activity model. Organism: Danio rerio.

Annotated activities:
- angptl2b acts causally upstream of or within hematopoietic progenitor cell differentiation [genetic interaction: PMID 25714926]
- angptl2b acts causally upstream of or within angiogenesis [genetic interaction: PMID 16174743]
- angptl2b acts causally upstream of or within definitive hemopoiesis [genetic interaction: PMID 25714926]
- angptl2b acts causally upstream of or within positive regulation of Notch signaling pathway [genetic interaction: PMID 25714926]